Organism: Bacillus thuringiensis (strain Al Hakam)

Sub-pathway: oxaloacetate from (S)-malate (quinone route)
Step 1 of 1: Probable malate:quinone oxidoreductase, gene mqo (BALH_2659), UniProt A0RFE8, EC 1.1.5.4
  (S)-malate + a quinone = a quinol + oxaloacetate [RHEA:46012]
  Cofactors: FAD
  Evidence for the pathway: by sequence model

Sub-pathway: succinate from succinyl-CoA (ligase route)
Step 1 of 1: Succinate--CoA ligase [ADP-forming] subunit beta, gene sucC (BALH_3467), UniProt A0RHK9, EC 6.2.1.5
  succinyl-CoA + ADP + phosphate => succinate + ATP + CoA [RHEA:17661]
  succinyl-CoA + GDP + phosphate => GTP + succinate + CoA [RHEA:22120]
  Cofactors: Mg(2+)
  Evidence for the pathway: by sequence model

Pathway: tricarboxylic acid cycle (carbohydrate metabolism) in Bacillus thuringiensis (strain Al Hakam).
